Automatic matches of the figure's words to Homo sapiens gene names (unchecked): MICE, TLR4, MYD88, NLRP3, TNF
Automatic matches of the figure's words to Mus musculus gene names (unchecked): Myd88, Nlrp3, Tnf, Il1

Caption: Schematic diagram of QLHSF ameliorates T2DKD in db/db mice via gut‐kidney axis restoration and TLR4/NF‐κB/NLRP3 inflammatory pathway suppression
Paper: Qiling Hushen Formula Ameliorates Type 2 Diabetic Kidney Disease via Gut‐Kidney Axis Restoration and TLR4/NF‐κB/NLRP3 Suppression. Yuxin Wang, et al. J Diabetes Res. 2026;2026(NA). PMC13136592, F10
Pathway figure: Qiling Hushen Formula Ameliorates Type 2 Diabetic Kidney Disease via Gut‐Kidney Axis Restoration and TLR4/NF‐KB/NLRP3 Suppression
